Pathway: L-histidine degradation into L-glutamate
Organism: Staphylococcus carnosus (strain TM300)

Class: Amino-acid degradation

Sub-pathway: L-glutamate from N-formimidoyl-L-glutamate (hydrolase route)
Step 1 of 1: Formimidoylglutamase, gene hutG (Sca_1831), UniProt B9DLS6, EC 3.5.3.8
  N-formimidoyl-L-glutamate + H2O = formamide + L-glutamate [RHEA:22492]
  Cofactors: Mn(2+)
  Evidence for the pathway: by sequence model
